Reaction: hexadecanoate + H(+) + retinol = all-trans-retinyl hexadecanoate + H2O
Mass and charge balanced.
Compounds:
- hexadecanoate (MNXM108; chebi:7896), C16H31O2, charge -1, SMILES CCCCCCCCCCCCCCCC(=O)[O-]
- H(+) (MNXM1; mnx:PROTON), H, charge 1, SMILES [H+]
- retinol (MNXM729111; chebi:50211), C20H30O, charge 0, SMILES CC(C=CC1=C(C)CCCC1(C)C)=CC=CC(C)=CCO
- all-trans-retinyl hexadecanoate (MNXM1137721; chebi:17616), C36H60O2, charge 0, SMILES CCCCCCCCCCCCCCCC(=O)OC/C=C(C)/C=C/C=C(C)/C=C/C1=C(C)CCCC1(C)C
- H2O (WATER; mnx:WATER), H2O, charge 0, SMILES [H]O[H]

The same reaction in each source database:
- MetaCyc: all-trans-retinyl palmitate + H2O => a retinol + palmitate + H+
- Rhea: all-trans-retinyl hexadecanoate + H2O = retinol + hexadecanoate + H(+)
- SABIO-RK: H2O + All-trans-Retinyl palmitate = Palmitate + Retinol
- ModelSEED: H2O + Retinol palmitate = H+ + Palmitate + Retinols

Names: retinyl-palmitate esterase; retinyl ester hydrolase; retinyl palmitate hydrolase; retinyl palmitate hydrolyase; retinyl-palmitate palmitohydrolase; RETINYL-PALMITATE-ESTERASE-RXN.c; carboxylesterase
EC numbers: 3.1.1.1 (carboxylesterase)
Source identifiers: MetaCyc RETINYL-PALMITATE-ESTERASE-RXN, Rhea 21508, SABIO-RK 2315, ModelSEED rxn20776
MetaNetX MNXR147638
